FIRRM: pathway-derived functional interactions
Reactome functional interaction network. Organism: Homo sapiens.

FIRRM inhibits (-) [inhibition, same complex, shared input] PLK1.
FIRRM is functionally linked, without direction, to [same complex, same reaction, shared input] ATM, BARD1, BLM, BRCA1, BRCA2, BRIP1, DNA2, EXO1, FIGNL1, KAT5, MRE11, NBN, PALB2, PPP1CC, RAD50, RAD51, RAD51AP1, RAD51B, RAD51C, RAD51D, RBBP8, RMI1, RMI2, SEM1, SPIDR, TOP3A, WRN, XRCC2, XRCC3.
FIRRM is functionally linked, without direction, to [same complex, shared input] DMC1.